Curated chemical-gene interactions, Comparative Toxicogenomics Database
Organism: Rattus norvegicus

The compound results in increased activity of protein:
- Adrb2 (PMID 19363516)
- G6pd (PMID 1978808)

The compound results in decreased expression of mRNA:
- Il10 (PMID 16908771)

Interactions in context:
- the compound inhibits the reaction [Iodocyanopindolol binds to ADRB1 protein] (PMID 8096834)
- the compound binds to and results in increased activity of ADRB2 protein (PMID 15467267)
- [the compound binds to and results in increased activity of ADRB2 protein] which results in increased abundance of Hydroxyindoleacetic Acid (PMID 2463453)
- the compound inhibits the reaction [Lipopolysaccharides results in increased expression of IL6 protein] (PMID 20519841)
- the compound inhibits the reaction [Lipopolysaccharides results in increased phosphorylation of and results in increased activity of MAPK1 protein] (PMID 20519841)
- the compound inhibits the reaction [Lipopolysaccharides results in increased phosphorylation of and results in increased activity of MAPK3 protein] (PMID 20519841)
- the compound inhibits the reaction [Lipopolysaccharides results in increased expression of NOS2 mRNA] (PMID 20519841)
- the compound inhibits the reaction [Lipopolysaccharides results in increased expression of NOS2 protein] (PMID 20519841)
- the compound inhibits the reaction [Lipopolysaccharides results in increased expression of TNF protein] (PMID 20519841)

Effects on cell and tissue processes:
- the compound inhibits the reaction [Lipopolysaccharides results in increased cell death], in Retina, Cells, Cultured (PMID 12967722)
- the compound results in increased gluconeogenesis, in Liver (PMID 165683)
- the compound results in increased glycogen catabolic process, in Liver (PMID 165683)
- the compound results in increased positive regulation of cilium beat frequency involved in ciliary motility, in Trachea, Cells, Cultured, Cilia (PMID 22411727)
- the compound results in decreased regulation of blood pressure, in Arteries (PMID 7252851)
- the compound inhibits the reaction [Dinoprost results in increased smooth muscle contraction], in Myometrium (PMID 27164925)
- [Cadmium Chloride results in increased abundance of Cadmium] promotes the reaction [the compound inhibits the reaction [Dinoprost results in increased smooth muscle contraction]], in Myometrium (PMID 27164925)
- the compound inhibits the reaction [indanidine results in increased vasoconstriction], in Cardiovascular System (PMID 6144555)
- Vasopressins inhibits the reaction [the compound inhibits the reaction [indanidine results in increased vasoconstriction]], in Cardiovascular System (PMID 6144555)

Compound: Albuterol (MeSH D000420)
